Protein: SNIP1 (Smad nuclear interacting protein 1)
Organism: Homo sapiens
Source: PhosphoSitePlus regulatory sites
Protein type: Inhibitor
UniProt: Q8TAD8

Modified sites with a known effect (4):
- K5 sumoylation: ___MKAVkSERERGS | function: molecular association, regulation | process: cell motility, induced; transcription, induced | note: SUMOylation decreases the inhibitory effect of SNIP1 on TGF-beta-induced formation of the Smad2/4  and Smad3/4 complexes | PMID 27703003
- K30 sumoylation: LPAGVVVkQERLSPE | function: molecular association, regulation | process: cell motility, induced; transcription, induced | note: SUMOylation decreases the inhibitory effect of SNIP1 on TGF-beta-induced formation of the Smad2/4  and Smad3/4 complexes | PMID 27703003
- S35 phosphorylation: VVKQERLsPEVAPPA | function: sumoylation | note: S35 phosphorylation induces SNIP1 SUMOylation | PMID 27703003
- K108 sumoylation: HHSTVKVkQEREDHP | function: molecular association, regulation | process: cell motility, induced; transcription, induced | note: SUMOylation decreases the inhibitory effect of SNIP1 on TGF-beta-induced formation of the Smad2/4  and Smad3/4 complexes | PMID 27703003
